carbon monoxide oxidation to CO2 (MetaCyc pathway; reactions matched in BKMS-react)

- aerobic carbon monoxide dehydrogenase (EC 1.2.5.3): carbon monoxide + H2O + electron-transfer quinone = CO2 + electron-transfer quinol
   note: natural substrates
   ids: MetaCyc RXN-17357
Gene names in square brackets are Swiss-Prot proteins with that EC number.